TRAIL induces reversible resistance and inflammatory pathways in cells that survive an initial treatment
Cells surviving fractional killing by TRAIL exhibit transient but sustainable resistance and inflammatory phenotypes. Deborah A. Flusberg, et al. Mol Biol Cell. 2013 Jul 15;24(14):2186-2200. PMC3708725, FIGURE 8:

TRAIL induces reversible resistance and inflammatory pathways in cells that survive an initial treatment. In this schematic, yellow shadings depict nongenetic heterogeneity in protein levels or other factors in a naive cell population. After treatment, the sensitive fraction of cells dies by apoptosis via a caspase-8/10 (C8/10) pathway, and the less sensitive fraction survives (dark yellow cells). TRAIL-induced NF-κB signaling is activated in both sensitive and resistant cells but is cut short in cells that die (see blow-ups i and ii). Within hours, survivor cells activate a transcriptional program and enter a state of induced reversible resistance whose peak lasts for ∼24 h (survivors; red cells, filled nuclei); resistance involves attenuated DISC assembly that prevents activation of sufficient C8/10 to initiate apoptosis when cells are retreated with TRAIL (blow-up ii). Resistant cells exhibit activation of a FLIP-dependent, NF-κB–mediated inflammatory response, although resistance is independent of both NF-κB and FLIP. When TRAIL is removed, survival and inflammation signals decay as cells divide, and within several days protein levels redistribute such that the new cell population is equivalent to the starting control population (reset cells). In contrast, if survivors are reexposed to TRAIL treatment during the resistance stage, resistance and inflammatory phenotypes are sustained (repeat cells). NF-κB activation is submaximal upon repeated treatment of survivor/repeat cells due to attenuated DISC assembly but is sufficient to sustain inflammatory phenotypes (blow-up iii). Repeat cells (orange shading) have an intermediate gene expression profile that has characteristics of both control and survivor cells.

Text mining of the figure suggests these Homo sapiens genes: TNFSF10, REL, RELB, NFKB2, RELA, NFKB1, CFLAR
